ModelSEED model template for fungi. Each reaction is followed by the functional roles that bring it into a model.

NADP + Formate <=> NADPH + CO2 (rxn00103; conditional)
H2O + ATP + Pyruvate => Phosphate + AMP + Phosphoenolpyruvate + 2 H+ (rxn00147; conditional)
  requires: Phosphoenolpyruvate synthase (EC 2.7.9.2)
Phosphate + Oxaloacetate + H+ <=> H2O + CO2 + Phosphoenolpyruvate (rxn00251; conditional)
  requires: Phosphoenolpyruvate carboxylase (EC 4.1.1.31) OR Phosphoenolpyruvate carboxylase, archaeal (EC 4.1.1.31)
ATP + CoA + Acetate => PPi + AMP + Acetyl-CoA (rxn00175; conditional)
  requires: Acetyl-coenzyme A synthetase (EC 6.2.1.1)
Phosphate + Acetyl-CoA => CoA + Acetylphosphate (rxn00173; conditional)
  requires: Phosphate acetyltransferase (EC 2.3.1.8)
ADP + Acetylphosphate => ATP + Acetate (rxn00225; conditional)
  requires: Acetate kinase (EC 2.7.2.1) OR propionate kinase (EC 2.7.2.15)
2-Phospho-D-glycerate <=> H2O + Phosphoenolpyruvate (rxn00459; conditional)
  requires: Enolase (EC 4.2.1.11)
L-Glutamate + Methanamine <=> NH3 + N-Methyl-L-glutamate (rxn01160; conditional)
H2O + (2R)-Phosphosulfolactate <=> Phosphate + (2R)-3-Sulfolactate (rxn04036; conditional)
NAD + (2R)-3-Sulfolactate <=> NADH + H+ + 3-Sulfopyruvate (rxn04934; conditional)
  requires: (R)-2-hydroxyacid dehydrogenase (EC 1.1.1.272)
H+ + 3-Sulfopyruvate <=> CO2 + Sulfoacetaldehyde (rxn04026; conditional)
H2O + CO + Oxidizedferredoxin <=> CO2 + 3 H+ + Reducedferredoxin (rxn07189; conditional)
Phosphoenolpyruvate + Sulfite => (2R)-Phosphosulfolactate (rxn07307; conditional)
  requires: Phosphosulfolactate synthase (EC 4.4.1.19)
ATP + L-Threonine + 7-mercaptoheptanoic acid <=> ADP + Phosphate + H+ + 7-mercaptoheptanoylthreonine (rxn10425; gapfilling)
ATP + 7-mercaptoheptanoylthreonine <=> ADP + H+ + HTP (rxn10475; conditional)
Methyl CoM + HTP <=> Methane + CoM-S-S-CoB (rxn03127; conditional)
  requires: Methyl coenzyme M reductase I alpha subunit (EC 2.8.4.1) OR Methyl coenzyme M reductase gamma subunit (EC 2.8.4.1) OR Methyl coenzyme M reductase alpha subunit (EC 2.8.4.1) OR Methyl coenzyme M reductase beta subunit (EC 2.8.4.1) OR coenzyme-B sulfoethylthiotransferase (EC 2.8.4.1)
NADH + O2 + H+ + Methane <=> H2O + NAD + Methanol (rxn00843; conditional)
NAD + Methanol <=> NADH + Formaldehyde + H+ (rxn00430; conditional)
  requires: methanol dehydrogenase (EC 1.1.1.244)
H2O + NAD + Formaldehyde <=> NADH + Formate + 2 H+ (rxn00429; conditional)
NAD + 1-Hydroxypentane-1,2,5-tricarboxylate <=> NADH + CO2 + 2-Oxopimelate (rxn11745; gapfilling)
H2O + Acetyl-CoA + 2-Oxopimelate <=> CoA + H+ + (R)-(homo)3citrate (rxn11859; conditional)
(R)-(homo)3citrate <=> H2O + cis-(homo)3aconitate (rxn10596; gapfilling)
H2O + cis-(homo)3aconitate <=> (-)threo-iso(homo)3citrate (rxn10469; gapfilling)
NAD + 1-Hydroxyhexane-1,2,6-tricarboxylate <=> NADH + CO2 + 2-Oxosuberate (rxn11746; gapfilling)
H+ + 2-Oxosuberate <=> CO2 + 7-oxoheptanoic acid (rxn11855; gapfilling)
H2O + S-Formylglutathione <=> GSH + Formate + H+ (rxn00377; conditional)
O2 + Methanol <=> H2O2 + Formaldehyde (rxn00432; conditional)
  requires: alcohol oxidase (EC 1.1.3.13)
H2O + 2 Formaldehyde <=> Formate + H+ + Methanol (rxn00435; conditional)
Methanol + CoM <=> H2O + Methyl CoM (rxn10568; gapfilling)
(CH3)3N + CoM <=> (CH3)2NH + Methyl CoM (rxn10613; gapfilling)
ATP + D-fructose-6-phosphate => ADP + H+ + D-fructose-1,6-bisphosphate (rxn00545; conditional)
  requires: 6-phosphofructokinase (EC 2.7.1.11) OR 6-phosphofructokinase class II (EC 2.7.1.11)
H2O + D-fructose-1,6-bisphosphate => Phosphate + D-fructose-6-phosphate (rxn00549; conditional)
  requires: Fructose-1,6-bisphosphatase, type V, archaeal (EC 3.1.3.11) OR Fructose-1,6-bisphosphatase, GlpX type (EC 3.1.3.11) OR Fructose-1,6-bisphosphatase, Bacillus type (EC 3.1.3.11) OR Fructose-1,6-bisphosphatase, type I (EC 3.1.3.11)
D-arabino-6-Phospho-hex-3-ulose <=> D-fructose-6-phosphate (rxn03644; conditional)
  requires: 6-phospho-3-hexuloisomerase
ATP + Glycerone <=> ADP + H+ + Glycerone-phosphate (rxn00744; conditional)
  requires: Dihydroxyacetone kinase, ATP-dependent (EC 2.7.1.29) OR Putative dihydroxyacetone kinase (EC 2.7.1.29), ADP-binding subunit OR Putative dihydroxyacetone kinase (EC 2.7.1.29), dihydroxyacetone binding subunit
D-fructose-1,6-bisphosphate <=> Glycerone-phosphate + Glyceraldehyde3-phosphate (rxn00786; conditional)
  requires: Fructose-bisphosphate aldolase class II (EC 4.1.2.13) OR Fructose-bisphosphate aldolase class I (EC 4.1.2.13) OR Fructose-bisphosphate aldolase, archaeal class I (EC 4.1.2.13)
Formaldehyde + D-Xylulose5-phosphate <=> Glyceraldehyde3-phosphate + Glycerone (rxn01048; conditional)
H+ + (CH3)3NO <=> Formaldehyde + (CH3)2NH (rxn01818; conditional)
Formaldehyde + D-Ribulose5-phosphate <=> D-arabino-6-Phospho-hex-3-ulose (rxn03643; conditional)
  requires: D-arabino-3-hexulose 6-phosphate formaldehyde lyase
H2O + FAD + (CH3)3N <=> H+ + (CH3)3NO + FADH2 (rxn01862; conditional)
  requires: trimethylamine-N-oxide reductase (EC 1.6.6.9)
NADH + O2 + (CH3)3N <=> H2O + NAD + (CH3)3NO (rxn03899; conditional)
Methanofuran + 5-Formyl-H4MPT => H+ + Formylmethanofuran + H4MPT (rxn02431; conditional)
  requires: Formylmethanofuran--tetrahydromethanopterin N-formyltransferase (EC 2.3.1.101)
Formaldehyde + H4MPT <=> H2O + 5,10-Methylenetetrahydromethanopterin (rxn07847; gapfilling)
H+ + Coenzyme F420 + 5,10-Methylenetetrahydromethanopterin <=> Reduced coenzyme F420 + 5,10-Methenyltetrahydromethanopterin (rxn03079; conditional)
  requires: Methylene tetrahydromethanopterin dehydrogenase (EC 1.5.99.9) OR F420-dependent methylenetetrahydromethanopterin dehydrogenase (EC 1.5.99.9) OR 5,10-methenyltetrahydromethanopterin hydrogenase (EC 1.12.98.2) OR methylenetetrahydromethanopterin dehydrogenase (EC 1.5.99.9)
H2O + 5,10-Methenyltetrahydromethanopterin <=> H+ + 5-Formyl-H4MPT (rxn02480; conditional)
  requires: N(5),N(10)-methenyltetrahydromethanopterin cyclohydrolase (EC 3.5.4.27)
CoM + 5-Methyl-H4MPT <=> H4MPT + Methyl CoM (rxn03020; conditional)
  requires: N5-methyltetrahydromethanopterin:coenzyme M methyltransferase subunit G (EC 2.1.1.86) OR N5-methyltetrahydromethanopterin:coenzyme M methyltransferase subunit F (EC 2.1.1.86) OR N5-methyltetrahydromethanopterin:coenzyme M methyltransferase subunit E (EC 2.1.1.86) OR N5-methyltetrahydromethanopterin:coenzyme M methyltransferase subunit A (EC 2.1.1.86) OR N5-methyltetrahydromethanopterin:coenzyme M methyltransferase subunit B (EC 2.1.1.86) OR N5-methyltetrahydromethanopterin:coenzyme M methyltransferase subunit H (EC 2.1.1.86) OR N5-methyltetrahydromethanopterin:coenzyme M methyltransferase subunit D (EC 2.1.1.86) OR N5-methyltetrahydromethanopterin:coenzyme M methyltransferase subunit C (EC 2.1.1.86)
Reduced coenzyme F420 + 5,10-Methylenetetrahydromethanopterin <=> Coenzyme F420 + 5-Methyl-H4MPT (rxn03085; conditional)
  requires: F420-dependent N(5),N(10)-methylenetetrahydromethanopterin reductase (EC 1.5.99.11)
CoM-S-S-CoB + Dihydromethanophenazine => CoM + HTP + Methanophenazine (rxn03126; conditional)
  requires: CoB--CoM heterodisulfide reductase subunit B (EC 1.8.98.1) OR CoB--CoM heterodisulfide reductase subunit C (EC 1.8.98.1) OR CoB--CoM heterodisulfide reductase subunit A (EC 1.8.98.1)
GSH + Formaldehyde <=> S-(Hydroxymethyl)glutathione (rxn04791; conditional)
NAD + S-(Hydroxymethyl)glutathione <=> NADH + H+ + S-Formylglutathione (rxn04792; conditional)
  requires: S-(hydroxymethyl)glutathione dehydrogenase (EC 1.1.1.284)
Coenzyme F420 + H2 <=> Reduced coenzyme F420 (rxn06299; conditional)
  requires: Coenzyme F420 hydrogenase beta subunit (FrcB) (EC 1.12.98.1) OR Coenzyme F420 hydrogenase gamma subunit (FruG) (EC 1.12.98.1) OR Coenzyme F420 hydrogenase beta subunit (FruB) (EC 1.12.98.1) OR Coenzyme F420 hydrogenase gamma subunit (FrcG) (EC 1.12.98.1) OR Coenzyme F420 hydrogenase alpha subunit (FruA) (EC 1.12.98.1) OR Coenzyme F420 hydrogenase alpha subunit (FrcA) (EC 1.12.98.1) OR coenzyme F420 hydrogenase (EC 1.12.98.1)
5,10-Methenyltetrahydromethanopterin + H2 <=> H+ + 5,10-Methylenetetrahydromethanopterin (rxn06696; conditional)
  requires: 5,10-methenyltetrahydromethanopterin hydrogenase (EC 1.12.98.2)
NADP + 5,10-Methylenetetrahydromethanopterin <=> NADPH + 5,10-Methenyltetrahydromethanopterin (rxn07848; conditional)
H2O + Formylmethanofuran <=> Formate + Methanofuran (rxn07849; conditional)
H2O + cis-(homo)2aconitate <=> (-)threo-iso(homo)2citrate (rxn10468; gapfilling)
(R)-(homo)2citrate <=> H2O + cis-(homo)2aconitate (rxn10595; gapfilling)
H2O + Acetyl-CoA + 2-Oxoadipate <=> CoA + H+ + (R)-(homo)2citrate (rxn11858; conditional)
2 Cytochrome c3+ + Methanol <=> Formaldehyde + 2 Cytochrome c2+ (rxn14207; conditional)
  requires: methanol dehydrogenase (cytochrome c) (EC 1.1.2.7)

Name of this pathway: Methane metabolism